beta-Primeveroside (cpd08364) in ModelSEED biochemistry

formula C11H19O10R, charge 0, mass 312.0; SMILES *O[C@@H]1O[C@H](CO[C@@H]2OC[C@@H](O)[C@H](O)[C@H]2O)[C@@H](O)[C@H](O)[C@H]1O

Synonyms: 6-O-(beta-D-Xylopyranosyl)-beta-D-glucopyranoside; 6-O-(beta-D-xylosyl)-beta-D-glucoside; a 6-O-(beta-D-xylopyranosyl)-beta-D-glucopyranoside

KEGG C11531; MetaCyc ALPHA-6-O-BETA-D-XYLOPYRANOSYL-BETA-D-; ChEBI 2220

Consumed in:
- H2O + beta-Primeveroside <=> Alcohol + beta-Primeverose (rxn04035, EC 3.2.1.149)
- H2O + beta-Primeveroside <=> beta-Primeverose + Alcohols (rxn17927, EC 3.2.1.149)